Pathway figure: An illustration of how diversified signaling pathways are achieved via allostery in G protein-coupled receptors (GPCR), also known as seven-transmembrane spanning receptors (7TMR)
Paper: The (still) underappreciated role of allostery in the cellular network. Ruth Nussinov, et al. Annu Rev Biophys. 2013;42:169-189. PMC6407633, Figure 5
Candidate Homo sapiens genes, from OCR of the figure and alias matching: MAPK3, GRK5, SAG, MAPK1, GRK6, GRK1, GRK2, NMUR1, GRK4, GRK3, GRK7

Caption: An illustration of how diversified signaling pathways are achieved via allostery in G protein-coupled receptors (GPCR), also known as seven-transmembrane spanning receptors (7TMR). The first step of the diversified GPCR signaling involves a process of conformational selection among the multiple active states of a single GPCR. The population shift toward one of the active GPCR conformations elicited by the bound ligand leads to two distinctive pathways, the agonist (G protein-dependent) pathway and the biased agonist (arrestin-dependent) pathway. The binding of an agonist referred as ‘the classical model’ results in the activation of heterotrimeric G proteins and promotes the consequent signaling of second messenger such as cyclic AMP. However, the activated conformations of GPCRs also bind and activate GPCR kinases (GRKs) to phosphorylate Ser/Thr in the cytoplasmic loops and tail of the GPCR. In turn, the phosphorylation enables the recruitment of β-arrestins to mediate receptor desensitization and internalization. The biased agonist pathway emphasizes that a distinct active GPCR conformation activates a different set of GRKs to create phosphorylation patterns (‘barcode’) on GPCR. It is the barcode that imparts distinct conformations (illustrated in different colors in the Figure) to the recruited arrestin either through orthosteric (at the binding site) or allosteric phosphorylation events, which in turn mediate different signaling pathways such as the ERK 1/2 activation. Note that the detailed cell/tissue- specific variability of regulated signaling pathways as well as those related to isoforms of GPCRs, GRKs, and arrestins, is not included in the Figure (; ).
